Reaction: alpha-D-Glucose 6-phosphate <-> beta-D-Fructose 6-phosphate (SABIO-RK)

Rattus norvegicus: glucose-6-phosphate isomerase (EC 5.3.1.9).
  - alpha-D-Glucose 6-phosphate => beta-D-Fructose 6-phosphate; rate law Michaelis-Menten; pH 7.2, 38 °C; Vmax 0.01007 ± 0.0007967 M s^-1, Km(alpha-D-Glucose 6-phosphate) 0.000425 M
Rattus norvegicus: glucose-6-phosphate isomerase (EC 5.3.1.9). Source: Control of glucose utilization in working perfused rat heart (PMID 7929251).
  - beta-D-Fructose 6-phosphate => alpha-D-Glucose 6-phosphate; tissue heart; rate law Michaelis-Menten; pH 7.2, 38 °C; Km(beta-D-Fructose 6-phosphate) 0.000175 M, Vmax 0.0096 ± 0.0002083 M s^-1
  - alpha-D-Glucose 6-phosphate => beta-D-Fructose 6-phosphate; tissue heart; rate law Reversible Michaelis-Menten; pH 7.2, 38 °C; Vmax 0.0096 ± 0.0002083 M s^-1, Km(beta-D-Fructose 6-phosphate) 0.000175 M, Vmax 0.01007 ± 0.0007967 M s^-1, Km(alpha-D-Glucose 6-phosphate) 0.000425 M
Saccharomyces cerevisiae: glucose-6-phosphate isomerase (EC 5.3.1.9). Source: Can yeast glycolysis be understood in terms of in vitro kinetics of the constituent enzymes? Testing biochemistry (PMID 10951190).
  - alpha-D-Glucose 6-phosphate => beta-D-Fructose 6-phosphate; concentration(alpha-D-Glucose 6-phosphate) 0.00245 M, Km(alpha-D-Glucose 6-phosphate) 0.0014 M, concentration(beta-D-Fructose 6-phosphate) 0.00062 M, Keq 0.314, Vmax 0.005661 M s^-1, Km(beta-D-Fructose 6-phosphate) 0.0003 M
Saccharomyces cerevisiae: glucose-6-phosphate isomerase (EC 5.3.1.9). Source: Schemes of flux control in a model of Saccharomyces cerevisiae glycolysis (PMID 12180966).
  - alpha-D-Glucose 6-phosphate => beta-D-Fructose 6-phosphate; concentration(beta-D-Fructose 6-phosphate) 0.000625 M, concentration(alpha-D-Glucose 6-phosphate) 0.002675 M, Km(beta-D-Fructose 6-phosphate) 0.0003 M, Km(alpha-D-Glucose 6-phosphate) 0.0014 M, Keq 0.29, Vmax 1056